Regulon: ArgR regulon
Organism: Renibacterium salmoninarum ATCC 33209
Source: RegPrecise 3
Regulator type: Transcription factor
Regulation mode: repressor (activator)
Size: 8 genes in 1 operons
Method: comparative genomics reconstruction; positions are relative to the first gene's start codon
Biological process: Arginine biosynthesis
Effector: Arginine
Regulator family: ArgR
Regulator locus tag: RSal33209_0782
Regulog: ArgR - Micrococcineae

Regulated operons:
- argC-argJ-argB-argD-argF-argR-argG-argH. Sites: GCGAATAGTGATGCAT at -57 (score 4.3); ATGCATAAATATTTAC at -47 (score 4). Genes: argC (RSal33209_0777): N-acetyl-gamma-glutamyl-phosphate reductase (EC 1.2.1.38); argJ (RSal33209_0778): Glutamate N-acetyltransferase (EC 2.3.1.35) / N-acetylglutamate synthase (EC 2.3.1.1); argB (RSal33209_0779): Acetylglutamate kinase (EC 2.7.2.8); argD (RSal33209_0780): Acetylornithine aminotransferase (EC 2.6.1.11) / N-succinyl-L,L-diaminopimelate aminotransferase (EC 2.6.1.17); argF (RSal33209_0781): Ornithine carbamoyltransferase (EC 2.1.3.3); argR (RSal33209_0782): Arginine metabolism transcriptional regulator ArgR, ArgR family; argG (RSal33209_0783): Argininosuccinate synthase (EC 6.3.4.5); argH (RSal33209_0784): Argininosuccinate lyase (EC 4.3.2.1).
